L-phenylalanine:oxygen oxidoreductase (decarboxylating)
KEGG reaction R00698

[Equation]
L-Phenylalanine + Oxygen <=> 2-Phenylacetamide + CO2

[Compounds]
* Oxygen (C00007, O2)
* CO2 (C00011, CO2)
* L-Phenylalanine (C00079, C9H11NO2)
* 2-Phenylacetamide (C02505, C8H9NO)

[Substrate-product pairs]
* L-Phenylalanine / 2-Phenylacetamide (RC00213)

[Pathways]
* Phenylalanine metabolism (map00360)
* Metabolic pathways (map01100)

[Enzymes]
* catalase-peroxidase (EC 1.11.1.21)

[Orthologs]
* catalase-peroxidase (katG, K03782): E. coli katG

[Comment]
* plant
* incomplete reaction (various side reactions)
* requiring PLP and Mn2+
